Drug group: Orilotimod
KEGG drug group DG01844

Members
  D10651  Orilotimod (USAN/INN)
  D10720  Orilotimod potassium (USAN)
